Organism: Homo sapiens

Ligands in cell-cell communication lists:
SIGLEC8 (Sialic acid-binding Ig-like lectin 8): listed by Cellinker (via LIANA), NicheNet v2

Receptor: TEX101
Protein name: Testis-expressed protein 101